Relations of Homo sapiens PIGP in Recon X, through Pathway Commons
Pathway Commons derived these pairs by rule from the database's reactions. Any PMIDs belong to those reactions, and may not test the pair.

PIGP catalyses a step that follows the step catalysed by CDIPT [PMID 2425833, 7680492, 8110188, 8193350, 8407896, 8806613 and 11 more]; GALE [PMID 7680492, 8193350, 8407896, 8806613, 9325057, 9463366 and 5 more]; PLD2 [PMID 3135804, 7680492, 8193350, 8407896, 8806613, 9325057 and 6 more]; SLC35D2 [PMID 7680492, 8193350, 8407896, 8806613, 9325057, 9463366 and 7 more]; UAP1 [PMID 7680492, 8025165, 8193350, 8407896, 8806613, 8900170 and 11 more]; UAP1L1 [PMID 7680492, 8193350, 8407896, 8806613, 9325057, 9463366 and 6 more].
PIGP catalyses a step that precedes the step catalysed by CMPK1 [PMID 7680492, 8193350, 8407896, 8806613, 9325057, 9463366 and 7 more]; NME1 [PMID 7680492, 8193350, 8407896, 8806613, 9325057, 9463366 and 6 more]; NME2 [PMID 7680492, 8193350, 8407896, 8806613, 9325057, 9463366 and 6 more]; NME3 [PMID 7680492, 8193350, 8407896, 8806613, 9325057, 9463366 and 5 more]; NME6 [PMID 7680492, 8193350, 8407896, 8806613, 9325057, 9463366 and 5 more]; PIGL [PMID 7680492, 8193350, 8407896, 8806613, 8900170, 9325057 and 11 more]; RRM1 [PMID 7680492, 8193350, 8407896, 8806613, 9325057, 9463366 and 7 more]; RRM2 [PMID 7680492, 8193350, 8407896, 8806613, 9325057, 9463366 and 7 more]; SI [PMID 7680492, 8193350, 8407896, 8806613, 9325057, 9463366 and 6 more].
PIGP controls consumption of 1-phosphatidyl-1D-myo-inositol(1-) [PMID 7680492, 8193350, 8407896, 8806613, 8900170, 9325057 and 8 more]; UDP-N-acetyl-alpha-D-glucosamine(2-) [PMID 7680492, 8193350, 8407896, 8806613, 8900170, 9325057 and 8 more].
PIGP controls production of 6-(N-acetyl-alpha-D-glucosaminyl)-1-phosphatidyl-1D-myo-inositol(1-) [PMID 7680492, 8193350, 8407896, 8806613, 8900170, 9325057 and 8 more]; UDP(3-) [PMID 7680492, 8193350, 8407896, 8806613, 8900170, 9325057 and 8 more].
PIGP is in a complex with DPM2 [PMID 10944123, 14681455, 16162815, 32156170]; PIGA [PMID 10944123, 14681455, 16162815, 32156170]; PIGC [PMID 10944123, 14681455, 16162815, 32156170]; PIGH [PMID 10944123, 14681455, 16162815, 32156170]; PIGQ [PMID 10944123, 14681455, 16162815, 32156170].